Organism: Sordaria macrospora (strain ATCC MYA-333 / DSM 997 / K(L3346) / K-hell)

Sub-pathway: 3,4-dihydroxybenzoate from 3-dehydroquinate
Step 1 of 2: Catabolic 3-dehydroquinase, gene qutE, UniProt D1ZR99, EC 4.2.1.10
  3-dehydroquinate = 3-dehydroshikimate + H2O [RHEA:21096]
  Function: Is involved in the catabolism of quinate. Allows the utilization of quinate as carbon source via the beta-ketoadipate pathway.
  Evidence for the pathway: by sequence model

Pathway: 3,4-dihydroxybenzoate biosynthesis (aromatic compound metabolism) in Sordaria macrospora (strain ATCC MYA-333 / DSM 997 / K(L3346) / K-hell).
